Caption: Peptidoglycan synthesis and hydrolase pathway in E. coli. (Black arrows) PG synthesis. A series of dedicated enzymes (solid black arrows) located within the cytosol successively add the individual components to produce the fundamental muropeptide precursor. This muropeptide precursor is bound to the inner leaflet of the inner membrane by undecaprenol phosphate before being flipped to the outer leaflet. Once on the periplasmic side of the inner membrane, the muropeptide precursors are added to the mature peptidoglycan structure through the activity of multiple transglycosylases (short dashed black arrows) and transpeptidases (long dashed black arrows). (Gray symbols) PG hydrolases. Within the periplasm, numerous hydrolases are responsible for the degradation of the mature PG structure to make space within the rigid lattice for new PG synthesis and/or transmembrane protein complexes. These hydrolases include amidases (solid gray arrows), carboxypeptidases (short dashed gray arrows), endopeptidases (long dashed gray arrows), and lytic transglycosylases (gray stars). Sugar/peptide symbols represent (blue square) NAG, (purple hexagon) NAM, (purple hexagon with an) 1,6 anhydro NAM, (circles) amino acids color-coded to Fig. 2, (green) ʟ-alanine, (yellow) iso-ᴅ-glutamate, (teal) mDAP, and (pink) ᴅ-alanine. Created with BioRender.com
Paper: Compositional analysis of bacterial peptidoglycan: insights from peptidoglycomics into structure and function. Erin M. Anderson, et al. J Bacteriol. 2025 Nov;207(11). PMC12632261, F6
Pathway figure: Peptidoglycan synthesis and hydrolase pathway in E
